Organism: Homo sapiens

Receptors in cell-cell communication lists:
KIR3DL1 (Killer cell immunoglobulin-like receptor 3DL1): listed by CellChatDB (via LIANA), CellChatDB v2, CellPhoneDB (via LIANA), CellPhoneDB v5, Cellinker (via LIANA), ConnectomeDB2025, ICELLNET v2, LIANA consensus, LRdb, NicheNet v2, OmniPath ligrecextra, connectomeDB2020; MHC-I signalling; cell-cell contact; Signaling by HLA; ligand-receptor; Checkpoint: KIR; plasma membrane ligand; stimulation; PMID 28484462, 27455421, 27649529
KIR3DL2 (Killer cell immunoglobulin-like receptor 3DL2): listed by CellChatDB (via LIANA), CellChatDB v2, CellPhoneDB (via LIANA), CellPhoneDB v5, Cellinker (via LIANA), ConnectomeDB2025, ICELLNET v2, LIANA consensus, LRdb, NicheNet v2, OmniPath ligrecextra, connectomeDB2020; MHC-I signalling; cell-cell contact; Signaling by HLA; ligand-receptor; Checkpoint: KIR; plasma membrane ligand; stimulation; PMID 28484462, 27455421, 24018270
KIR3DS1 (Killer cell immunoglobulin-like receptor 3DS1): listed by CellChatDB (via LIANA), CellChatDB v2, CellPhoneDB (via LIANA), CellPhoneDB v5, Cellinker (via LIANA), ConnectomeDB2025, ICELLNET v2, LIANA consensus, NicheNet v2, OmniPath ligrecextra; MHC-I signalling; cell-cell contact; Signaling by HLA; ligand-receptor; HLA recognition: KIR; PMID 28484462, 27455421, 27649529
LILRB1 (Leukocyte immunoglobulin-like receptor subfamily B member 1): listed by CellChatDB (via LIANA), CellChatDB v2, CellPhoneDB v5, ConnectomeDB2025, ICELLNET (via LIANA), ICELLNET v2, LIANA consensus, LRdb, NicheNet v2, connectomeDB2020; MHC-I signalling; cell-cell contact; Signaling by HLA; ligand-receptor; HLA recognition; plasma membrane ligand; PMID 28484462, 11169396, 9285411, 9382880
LILRB2 (Leukocyte immunoglobulin-like receptor subfamily B member 2): listed by CellPhoneDB (via LIANA), CellPhoneDB v5, ConnectomeDB2025, ICELLNET v2, LIANA consensus, LRdb, NicheNet v2, OmniPath ligrecextra, connectomeDB2020; Signaling by HLA; ligand-receptor; HLA recognition; plasma membrane ligand; PMID 11169396, 24018270
CD8A (T-cell surface glycoprotein CD8 alpha chain): listed by CellChatDB (via LIANA), CellChatDB v2, LIANA consensus, NicheNet v1, NicheNet v2, OmniPath ligrecextra; MHC-I signalling; cell-cell contact; KEGG: hsa04514; stimulation
CD8B (T-cell surface glycoprotein CD8 beta chain): listed by CellChatDB (via LIANA), CellChatDB v2, LIANA consensus, OmniPath ligrecextra; MHC-I signalling; cell-cell contact; KEGG: hsa04514; stimulation
CD8B2 (T-cell surface glycoprotein CD8 beta-2 chain): listed by CellChatDB (via LIANA), CellChatDB v2, LIANA consensus, OmniPath ligrecextra; MHC-I signalling; cell-cell contact; KEGG: hsa04514
VSIR (V-type immunoglobulin domain-containing suppressor of T-cell activation): listed by CellPhoneDB v5, ICELLNET v2, OmniPath ligrecextra; ligand-receptor; HLA recognition; PMID 35922511
KIR2DS4 (Killer cell immunoglobulin-like receptor 2DS4): listed by NicheNet v2

Ligand: HLA-F
Protein name: HLA class I histocompatibility antigen, alpha chain F